Caption: Expression of the key genes in phenylpropanoid biosynthetic pathway of tartary buckwheat in response to salt stress. PAL, phenylalanine ammonium lyase; CHI, chalcone isomerase; CHS, chalcone synthase; 4CL, 4-coumarate-CoA ligase; C4H, cinnamic acid 4-hydroxylase; F3H, flavanone-3-hydroxylase; F3′H, flavonoid-3′-hydroxylase; FLS, flavonol synthase; DFR, dihydroflavonol reductase; ANS, anthocyanin synthase. The asterisk indicates a significant difference between control (Con.) and salt-treated (Tr.) samples (*, p < 0.05; **, p < 0.01).
Paper: Comparative Transcriptome and Metabolic Profiling Analysis of Buckwheat (Fagopyrum Tataricum (L.) Gaertn.) under Salinity Stress. Weibo Ma, et al. Metabolites. 2019 Oct;9(10):225. PMC6835380, F7
Pathway figure: Expression of the key genes in phenylpropanoid biosynthetic pathway of tartary buckwheat in response to salt stress
